MNXR134003: membrane alanyl aminopeptidase

Reaction: L-lysine (MNXM1364268) + Phe-Gly (MNXM727875) = Lys-Phe-Gly (MNXM168265) + H(+) (MNXM1) + H2O (WATER)
Mass and charge balanced.
EC numbers: 3.4.11.2 (membrane alanyl aminopeptidase)

The same reaction in each source database:
- SABIO-RK 9792: H2O + Lys-Phe-Gly = Lysine + Phe-Gly
